Compound: Ethyl (R)-3-hydroxyhexanoate
KEGG compound C03864

Properties
- Formula: C8H16O3
- Exact mass: 160.1099
- Mol weight: 160.21

Reactions
- Ethyl (R)-3-hydroxyhexanoate + NADP+ <=> Ethyl 3-oxohexanoate + NADPH + H+ (R04105, EC 1.1.1.279)

Cross-references
- PubChem: 6599
- ChEBI: 16641
- NIKKAJI: J455.991F
